SLC18A3: pathway-derived functional interactions
Reactome functional interaction network. Organism: Homo sapiens.

SLC18A3 acts on [catalysis, same complex, shared input] CPLX1, PPFIA1, PPFIA2, PPFIA3, PPFIA4, RAB3A, RIMS1, SNAP25, STX1A, STXBP1, SYT1, TSPOAP1, UNC13B, VAMP2.
SLC18A3 is functionally linked, without direction, to [same complex, shared input] AAK1, ACTR2, ACTR3, AMPH, ARPC1A, ARPC2, ARPC3, ARPC4, ARPC5, BIN1, CLTA, CLTB, CLTC, CLTCL1, CTTN, DNAJC6, DNM2, EPS15, FCHO1, FCHO2, FNBP1, FNBP1L, GAK, GAPVD1, HIP1, HIP1R, HSPA8, ITSN1, NECAP1, OCRL, PACSIN2, PIK3C2A, RAB5A, REPS1, SGIP1, SH3GL2, SNX9, SYNJ1, SYNJ2, TRIP10, WASL.
SLC18A3 is inhibited by (-) [inhibition, same complex, shared input] AP2A1, AP2A2, AP2B1, AP2M1, AP2S1.